# SIK1

Organism: Rattus norvegicus
Source: iPTMnet
Note: the organism is that of the substrates

Substrates (phosphorylation sites) (1):
- Crtc1 (CREB regulated transcription coactivator 1): S151 (UniProt); PMID 19244510
